Complex: MAPK1-PTK2-PXN complex
Species: Homo sapiens
Database: CORUM
Description: The growth factor proepithelin promotes paxillin activation and the formation of the MAPK3-PTK2-PXN complex (PMID: 16849556).
Synonyms: Paxillin-FAK-ERK complex
Functions: MAPK cascade; focal adhesion; cell migration; wound healing; mitogen-activated protein kinase binding
Drugs: Lorlatinib, a tyrosine kinase inhibitor and ROS1 inhibitor, impacts focal adhesion signaling (PMID: 37848034).
Cell line: 5637 bladder cancer cells
Purification: coimmunoprecipitation; fluorescence microscopy
Reference: PMID 16849556

Subunits (3):
- MAPK1 (mitogen-activated protein kinase 1): Mitogen-activated protein kinase 1
- PTK2 (protein tyrosine kinase 2): Focal adhesion kinase 1
- PXN (paxillin): Paxillin
